Drug: Sulfisoxazole acetyl (USP)
KEGG drug D05956
Also called: Acetylsulfisoxazole (JAN); Gantrisin (TN); Lipo gantrisin (TN)

Properties:
- Formula: C13H15N3O4S
- Exact mass: 309.0783
- Mol weight: 309.34

Efficacy:
- Antibacterial

Targets:
- dihydropteroate synthase

Pathways of the targets:
- Folate biosynthesis (ko00790)

Class:
- Antibacterial
- DG01787  Sulfonamide antibacterial
- DG01784  Short-acting sulfonamide

Classification:
- Anatomical Therapeutic Chemical (ATC) classification > J ANTIINFECTIVES FOR SYSTEMIC USE > J01 ANTIBACTERIALS FOR SYSTEMIC USE > J01E SULFONAMIDES AND TRIMETHOPRIM > J01EB Short-acting sulfonamides > J01EB05 Sulfafurazole
- Anatomical Therapeutic Chemical (ATC) classification > S SENSORY ORGANS > S01 OPHTHALMOLOGICALS > S01A ANTIINFECTIVES > S01AB Sulfonamides > S01AB02 Sulfafurazole
- Drug groups > Antibacterial > DG01787  Sulfonamide antibacterial > DG01784  Short-acting sulfonamide > DG00598  Sulfafurazole
- Antimicrobials > Antibacterials > Folic acid biosynthesis inhibitor > Short-acting sulfonamide

Comment:
- ATC code: J01EB05 S01AB02
- Chemical structure group: DG00598

Cross-references:
- CAS: 80-74-0
- PubChem: 47207614
- LigandBox: D05956
- NIKKAJI: J4.254D
